Reaction: flaviolin,reduced ferredoxin:oxygen oxidoreductase
KEGG reaction R08912

## Equation
2 Flaviolin + 2 Reduced ferredoxin + 2 H+ + Oxygen <=> 3,3'-Biflaviolin + 2 Oxidized ferredoxin + 2 H2O

## Compounds
- H2O (C00001, H2O)
- Oxygen (C00007, O2)
- H+ (C00080, H)
- Reduced ferredoxin (C00138)
- Oxidized ferredoxin (C00139)
- Flaviolin (C18012, C10H6O5)
- 3,3'-Biflaviolin (C18013, C20H10O10)

## Substrate-product pairs
- Flaviolin / 3,3'-Biflaviolin (RC02378)

## Enzymes
- 1.14.21.8 Transferred to (EC 1.14.19.69)
- Transferred to 1.14.19.69 (EC 1.14.21.7)

## Orthologs
- biflaviolin synthase (CYP158A2, K13074)
- biflaviolin synthase (CYP158A1, K19628)

## Comment
- also catalysing R08913
- CYP158A1 prefers R08912, while CYP158A2 prefers R08913.

## Cross-references
- RHEA: 26034
